Reaction catalysed:
- (3S)-citramalyl-CoA = 3-methylfumaryl-CoA + H2O
Rhea reactions: (3S)-citramalyl-CoA = 3-methylfumaryl-CoA + H2O (RHEA:38271)

Swiss-Prot proteins (1 in 1 organisms):
- Chloroflexus aurantiacus (strain ATCC 29366 / DSM 635 / J-10-fl): meh (A9WC41)

This is EC 4.2.1.153, 3-methylfumaryl-CoA hydratase.
Other names: mesaconyl-C4-CoA hydratase; mesaconyl-coenzyme A hydratase
Class: Lyases (EC 4.-.-.-) > Carbon-oxygen lyases (EC 4.2.-.-) > Hydro-lyases (EC 4.2.1.-)
Comments:
- The enzyme from the bacterium Chloroflexus aurantiacus is part of the 3-hydroxypropanoate cycle for carbon assimilation.
